Ortholog: large subunit ribosomal protein L31
KEGG ortholog K02909
Symbol: RP-L31, rpmE

Pathways
Ribosome (map03010)

Functional classification
KEGG Orthology (KO) > Brite Hierarchies > Protein families: genetic information processing > Ribosome
Ribosome > Ribosomal proteins > Mitochondria/ Chloroplast > Large subunit
Ribosome > Ribosomal proteins > Bacteria > Large subunit
Ribosomal proteins [br01610.html] > Ribosomal proteins in prokaryotes and eukaryotes

Genes in model organisms
Arabidopsis thaliana (thale cress): emb2184
Escherichia coli K-12 MG1655: ykgM, rpmE
Bacillus subtilis subsp. subtilis 168: rpmE2, rpmE
Oryza sativa japonica (Japanese rice): 4326593
Mycobacterium tuberculosis H37Rv: rpmE
Pseudomonas aeruginosa PAO1: PA3601, rpmE
Synechocystis sp. PCC 6803: rpl31

Cross-references
COG: COG0254
GO: 0022625

References
Arnold RJ and Reilly JP. Observation of Escherichia coli ribosomal proteins and their posttranslational modifications by mass spectrometry. Anal Biochem 269:105-12 (1999) doi:10.1006/abio.1998.3077
